# C1c-C1y:N1a+*-*+N1x:C1b+C6a-C1x+C6a; N1a-N1x:*-C1y:C1b-C1x
KEGG reaction class RC00354 (atom-type changes at the reaction centre, the different atoms and the matched atoms)

Substrate-product pairs:
- L-Lysine / L-Pipecolate
- L-Ornithine / L-Proline

Reactions:
- L-Lysine <=> L-Pipecolate + Ammonia (R10277)
- L-Ornithine <=> L-Proline + Ammonia (R00671)
